Thioridazine
Homo sapiens, Comparative Toxicogenomics Database, MeSH D013881

Thioridazine results in increased expression of mRNA:
- DEPP1, FABP1, FNDC4, HPN, INHBE, LSS, NUPR1, PHYH, SERPINA3, WIPI1 (PMID 15342952)
- ASAH1, ASNS, GDPD3, NR0B2 (PMID 17175557)

Thioridazine results in decreased activity of protein:
- CYP2A6, CYP2C19, CYP2C9, CYP2E1, CYP3A4 (PMID 15135088)
- KCNH2 (PMID 15671647)

Thioridazine results in decreased expression of mRNA:
- AP1S1, SLC2A3, TAGLN (PMID 15342952)
- CRH (PMID 16205782)

Thioridazine results in increased expression of protein:
- CDKN1A, CDKN2A (PMID 21035837)
- PRL (PMID 4065553)

Thioridazine results in decreased expression of protein:
- CCND1, CDK4 (PMID 21035837)

Thioridazine results in increased activity of protein:
- CASP3 (PMID 21035837)

Thioridazine results in increased phosphorylation of protein:
- CDC25A (PMID 21035837)

Thioridazine results in decreased phosphorylation of protein:
- EIF4EBP1 (PMID 21035837)

Thioridazine affects the activity of protein:
- TP53 (PMID 35435491)

Interactions in context:
- Thioridazine inhibits the reaction [CES1 protein results in increased hydrolysis of 4-nitrophenyl acetate] (PMID 20097249)
- Thioridazine inhibits the reaction [CES1 protein results in increased hydrolysis of Methylphenidate] (PMID 20097249)
- [CYP1A2 protein co-treated with CYP2C9 protein co-treated with CYP3A4 protein co-treated with CYP2D6 protein co-treated with CYP2C19 protein] affects the susceptibility to Thioridazine (PMID 23397584)
- CYP1A2 protein results in increased metabolism of and results in increased activity of Thioridazine (PMID 19482014)
- CYP2D6 protein results in increased metabolism of and results in increased activity of Thioridazine (PMID 19482014)
- Thioridazine inhibits the reaction [KCNH2 protein results in increased transport of Thallium] (PMID 21158687)
- Thioridazine inhibits the reaction [SLC22A2 protein results in increased uptake of 4-(4-dimethylaminostyryl)-1-methylpyridinium] (PMID 21599003)

Effects on cell and tissue processes:
- Thioridazine affects ATP biosynthetic process, in HCT116 Cells (PMID 35435491)
- Thioridazine metabolite affects ATP biosynthetic process, in HCT116 Cells (PMID 35435491)
- Thioridazine affects positive regulation of cell death, in Hep G2 Cells (PMID 23397584)
